docosahexaenoyl lysophosphatidylcholine
Homo sapiens, Comparative Toxicogenomics Database, MeSH C090324

Interactions in context:
- MFSD2A protein mutant form results in decreased transport of docosahexaenoyl lysophosphatidylcholine (PMID 26005868)
- MFSD2A protein results in increased transport of docosahexaenoyl lysophosphatidylcholine (PMID 26005868)
